EC 3.4.21.108: HtrA2 peptidase (BRENDA) (part 3 of 7)
Reaction: cleavage of non-polar aliphatic amino-acids at the P1 position, with a preference for Val, Ile and Met. At the P2 and P3 positions, Arg is selected most strongly with a secondary preference for other hydrophilic residues

Inhibitors (-):
- Akt abrogates HtrA2/Omi pro-apoptotic function through phosphorylation of serine 212 in cytoplasm and inhibition of its release from the mitochondria in response to cisplatin treatment. Caspase inhibitor z-VAD-FMK reduces the mature HtrA2/Omi-induced cell death by ca. 45%; Homo sapiens [Yang 2007]
- HtrA2 phosphorylation is decreased in brains of patients with Parkinson's disease carrying mutations in PINK1 (Y431H and C575R); Homo sapiens [Plun-Favreau 2007]
- halogen substitutions at peptide inhibitor's Trp1 residue are most effective in improving peptide selectivity; Homo sapiens [Sun 2018]
- ucf-101 fails to exert any additional protective effect in transfected cells; Rattus norvegicus [Liu 2005a]
- 5-[5-(2-nitrophenyl)furfuryliodine]1,3-diphenyl-2-thiobarbituric acid (UCF-101); Homo sapiens [Bhuiyan 2008, Bhuiyan 2009, McCormick 2008]
- antisense HtrA2 (significantly inhibits IFN/all-trans retinoic acid-induced degradation of X-linked inhibitor of apoptosis protein); Homo sapiens [Ma 2007]
- CDR1 peptide (ASGYTFTNYGLSWVR); Sus scrofa [Schmelter 2021]
- diisopropylfluorophosphate (complete inhibition at 4 mM); Homo sapiens [Gray 2000]
- DPMFKL (peptide DPMFKL which inhibits protease HtrA1, EC 3.4.21.107, is not inhibitory to enzyme HtrA2 up to 0.1 mM. For protease HtrA2 mutant lacking the regulatory domain, the peptide acts as a competitive inhibitor, displaying a IC50 value of 0.33 mM); Homo sapiens [Wysocka 2015a]
- DSRIWWV; Homo sapiens [Sun 2018]
- etoposide (ratio of C161M/APP decreases 66% during 0.0040 mM etoposide-induced apoptosis compared with the non-apoptotic condition); Homo sapiens [Park 2006]
- FGRWV; Homo sapiens [Sun 2018]
- HtrA2 siRNA; Homo sapiens [Marabese 2008]
- N-tosyllysine chloromethyl ketone; Homo sapiens [Kuninaka 2007]
- N-tosyllysine chloromethyl ketone (51% inhibition at 5 mM); Homo sapiens [Gray 2000]
- N-tosyllysine chloromethyl ketone (blocks ability of wild-type Omi to proteolyse WTS); synthetic construct [Kuninaka 2007]
- Omi siRNA; Rattus norvegicus [Inagaki 2008]
- phenylmethanesulfonyl fluoride (51% inhibition at 5 mM); Homo sapiens [Gray 2000]
- siRNA (reduces endogenous Omi expression in HeLa cells); Homo sapiens [Kuninaka 2007]
- siRNA (suppresses endogenous HtrA2, which results in almost 2030% reduction of C161 production); Homo sapiens [Park 2006]
- staurosporine (after transiently expressing HtrA2 and APP695M in HEK-293 cells for 24 h, the cells are induced by 0.0001 mM staurosporine, resulting in decreased rather than an increased production level of C161M during apoptosis); Homo sapiens [Park 2006]
- TLCK; Homo sapiens [McCormick 2008]
- ucf-101; Homo sapiens, Mus musculus, Sus scrofa [Vande Walle 2008, Balakrishnan 2009, Schmelter 2021]
- ucf-101 (0.02 mM abrogates the death effect of the TNF-alpha + zVAD combination); Homo sapiens [Blink 2004]
- ucf-101 (78% inhibition at 0.02 mM, complete inhibition at 0.08 mM); Mammalia [Cilenti 2003]
- ucf-101 (blocks HtrA2 protease activity, inhibition of apoptosis); Mus musculus [Liu 2005a]
- ucf-101 (blocks protease activity of Omi, protects renal cells from cisplatin-induced cell death, mice treated with cisplatin and ucf-101 were more resistant to nephrotoxicy than animals treated with ciplatin alone); Mus musculus [Cilenti 2005]
- ucf-101 (blocks protease activity of Omi, protects renal cells from cisplatin-induced cell death, together with 0.05 mM cisplatin, 0.07 mM ucf-101 can block X-linked inhibitor of apoptosis protein degradation); Homo sapiens [Cilenti 2005]
- ucf-101 (inhibits degradation of endogenous ped/pea-15 by Omi/HtrA2); Homo sapiens [Trencia 2004]
- ucf-101 (proteolysis of Wilms'tumor suppressor protein WT1 is prevented); Homo sapiens [Hartkamp 2010]
- ucf-101 (specific inhibitor); Homo sapiens, Plasmodium falciparum, Mus musculus [Lucotte 2015, Singh 2022, Chung 2020]
- ucf-101 (specific inhibitor for Omi/HtrA2 protects against cerebral ischemia); Rattus norvegicus [Su 2009]
- ucf-101 (specific inhibitor of Omi/HtrA2. Reduces the number of TUNEL-positive cells, attenuates the X-linked inhibitor of apoptosis protein-breakdown and reduces the infarct size); Rattus norvegicus [Althaus 2007]
- ucf-101 (treatment of lung epithelial adenocarcinoma cell A549 decreases the cleavage of annexin A2 under both serum withdrawal and cisplatin treatment); Homo sapiens [Wang 2009]
- ucf-101 (treatment of retinal epithelial cells with UCF-101 reduces the cytosolic translocation of HtrA2/Omi, attenuates caspase-3 activation, and decreases apoptosis); Mus musculus [Ding 2009]
- ucf-102 (inhibits, but to a lesser extent than ucf-101); Mammalia [Cilenti 2003]
- ucf-103 (inhibits, but to a lesser extent than ucf-101); Mammalia [Cilenti 2003]
- ucf-104 (58% inhibition at 0.02 mM); Mammalia [Cilenti 2003]
- UCF101; Homo sapiens [Essafi 2010]
- viral mitochondrial inhibitor of apoptosis (vMIA); Homo sapiens [McCormick 2008]
- vIRF1 (human herpes virus-8 (HHV-8)-coded oncoprotein, disrupts interactions of GRIM-19 with HtrA2); Homo sapiens [Ma 2007]
- WTMFWV; Homo sapiens [Sun 2018]

IC50:
- 0.33 mM for DPMFKL (protease HtrA2 mutant lacking the regulatory domain, pH 8.0, 37°C); Homo sapiens [Wysocka 2015a]

KM:
- 0.00074 mM for Ala(7-methoxycoumarin-4-acetic acid)-IRRVSYSF-(5-amido-2-nitrobenzamide) (short natural isoform lacking the N-terminal domain, pH 7.5, temperature not specified in the publication); Homo sapiens [Glaza 2015]
- 0.00088 mM for Ala(7-methoxycoumarin-4-acetic acid)-IRRVSYSF-(5-amido-2-nitrobenzamide) (protease domain, pH 7.5, temperature not specified in the publication); Homo sapiens [Glaza 2015]
- 0.00096 mM for Ala(7-methoxycoumarin-4-acetic acid)-IRRVSYSF-(5-amido-2-nitrobenzamide) (variant lacking the N-terminal domain, pH 7.5, temperature not specified in the publication); Homo sapiens [Glaza 2015]
- 0.000974 mM for beta-casein (wild type enzyme, in the absence of activator peptide BIR2, pH and temperature not specified in the publication); Homo sapiens [Parui 2022]
- 0.00136 mM for beta-casein (mutant enzyme P148A, in the presence of activator peptide BIR2, pH and temperature not specified in the publication); Homo sapiens [Parui 2022]
- 0.0014 mM for beta-casein (PDZ domain deletion mutant, K0.5 value, Hill constant 1.7, 37°C, pH 7.8); Homo sapiens [Singh 2014]
- 0.00158 mM for (7-methoxycoumarin-4-yl)AIRRVSYSF-(5-amino-2-nitro)benzamide (pH 8.0, 45°C); Homo sapiens [Zurawa-Janicka 2013]
- 0.0017 mM for beta-casein (PDZ domain deletion mutant, K0.5 value, Hill constant 1.4, presence of inhibitor of apoptosis domain BIR2, 37°C, pH 7.8); Homo sapiens [Singh 2014]
- 0.0017 mM for beta-casein (PDZ domain deletion mutant, K0.5 value, Hill constant 1.5, presence of inhibitor of apoptosis domain BIR3, 37°C, pH 7.8); Homo sapiens [Singh 2014]
- 0.00175 mM for beta-casein (mutant enzyme P148A, in the absence of activator peptide BIR2, pH and temperature not specified in the publication); Homo sapiens [Parui 2022]
- 0.0018 mM for beta-casein (PDZ domain deletion mutant, K0.5 value, Hill constant 1.5, presence of inhibitor of apoptosis protein, 37°C, pH 7.8); Homo sapiens [Singh 2014]
- 0.0023 mM for beta-casein (wild-type, K0.5 value, Hill constant 1.6, presence of inhibitor of apoptosis domain BIR2, 37°C, pH 7.8); Homo sapiens [Singh 2014]
- 0.0023 mM for beta-casein (wild-type, K0.5 value, Hill constant 1.8, presence of inhibitor of apoptosis domain BIR3, 37°C, pH 7.8); Homo sapiens [Singh 2014]
- 0.0023 mM for beta-casein (wild-type, K0.5 value, Hill constant 2.8, 37°C, pH 7.8); Homo sapiens [Singh 2014]
- 0.00231 mM for beta-casein (wild type enzyme, in the absence of activator peptide BIR2, pH and temperature not specified in the publication); Homo sapiens [Parui 2022]
- 0.002569 mM for oligomeric alpha-synuclein (at pH 7.4 and 25°C); Mus musculus [Chung 2020]
- 0.0027 mM for beta-casein (wild-type, K0.5 value, Hill constant 1.5, presence of inhibitor of apoptosis protein, 37°C, pH 7.8); Homo sapiens [Singh 2014]
- 0.003 mM for beta-casein (mutant G230A, K0.5 value, presence of inhibitor of apoptosis protein, 37°C, pH 7.8); Homo sapiens [Singh 2014]
- 0.00302 mM for beta-casein (mutant comprising N-terminal and serine protease domains, pH 8.0, 37°C); Homo sapiens [Bejugam 2013]
- 0.0032 mM for beta-casein (mutant G230A, K0.5 value, 37°C, pH 7.8); Homo sapiens [Singh 2014]
- 0.0032 mM for beta-casein (mutant G230A, K0.5 value, presence of inhibitor of apoptosis domain BIR2, 37°C, pH 7.8); Homo sapiens [Singh 2014]
- 0.00333 mM for beta-casein (mutant enzyme F131A, in the presence of activator peptide BIR2, pH and temperature not specified in the publication); Homo sapiens [Parui 2022]
- 0.0035 mM for beta-casein (mutant G230A, K0.5 value, presence of inhibitor of apoptosis domain BIR3, 37°C, pH 7.8); Homo sapiens [Singh 2014]
- 0.00459 mM for beta-casein (wild-type, pH 8.0, 37°C); Homo sapiens [Bejugam 2013]
- 0.00468 mM for beta-casein (mutant E296A, pH 8.0, 37°C); Homo sapiens [Bejugam 2013]
- 0.00515 mM for beta-casein (mutant E292A, pH 8.0, 37°C); Homo sapiens [Bejugam 2013]
- 0.00543 mM for beta-casein (mutant N216A/S219A, pH 8.0, 37°C); Homo sapiens [Bejugam 2013]
- 0.0093 mM for beta-casein (mutant F16D, pH 8.0, 37°C); Homo sapiens [Bejugam 2013]
- 0.00932 mM for beta-casein (mutant G230A, pH 8.0, 37°C); Homo sapiens [Bejugam 2013]
- 0.0227 mM for 2-aminobenzoic acid-Ile-Met-Thr-Abu-Tyr-Met-Phe-Tyr(3-NO2)-NH2 (pH 8.0, 37°C); Homo sapiens [Wysocka 2015a]
- 0.0227 mM for 2-aminobenzoyl-Ile-Met-Thr-Abu-Tyr-Met-Phe-Tyr(3-NO2) (pH 8.0, temperature not specified in the publication); Homo sapiens [Wysocka 2015b]
- 0.0315 mM for 2-aminobenzoic acid-Ile-Met-Val-Abu-Tyr-Met-Phe-Tyr(3-NO2)-NH2 (pH 8.0, 37°C); Homo sapiens [Wysocka 2015a]
- 0.0315 mM for 2-aminobenzoyl-Ile-Met-Val-Abu-Tyr-Met-Phe-Tyr(3-NO2)-NH2 (pH 8.0, temperature not specified in the publication); Homo sapiens [Wysocka 2015b]
- 0.0391 mM for 2-aminobenzoic acid-Ile-Met-Thr-Abu-Tyr-Met-His-Tyr(3-NO2)-NH2 (pH 8.0, 37°C); Homo sapiens [Wysocka 2015a]
- 0.0391 mM for 2-aminobenzoyl-Ile-Met-Thr-Abu-Tyr-Met-His-Tyr(3-NO2)-NH2 (pH 8.0, temperature not specified in the publication); Homo sapiens [Wysocka 2015b]
- 0.107 mM for 2-aminobenzoic acid-Ile-Met-Thr-Abu-Tyr-Met-Trp-Tyr(3-NO2)-NH2 (pH 8.0, 37°C); Homo sapiens [Wysocka 2015a]
- 0.1072 mM for 2-aminobenzoyl-Ile-Met-Thr-Abu-Tyr-Met-Trp-Tyr(3-NO2)-NH2 (pH 8.0, temperature not specified in the publication); Homo sapiens [Wysocka 2015b]
- 0.177 mM for 2-aminobenzoic acid-Ile-Met-Val-Ser-Tyr-Met-Phe-Tyr(3-NO2)-NH2 (pH 8.0, 37°C); Homo sapiens [Wysocka 2015a]
- 0.1773 mM for 2-aminobenzoyl-Ile-Met-Val-Ser-Tyr-Met-Phe-Tyr(3-NO2)-NH2 (pH 8.0, temperature not specified in the publication); Homo sapiens [Wysocka 2015b]
- 0.354 mM for 2-aminobenzoic acid-Ile-Met-Thr-Ser-Tyr-Met-Phe-Tyr(3-NO2)-NH2 (pH 8.0, 37°C); Homo sapiens [Wysocka 2015a]

kcat:
- 0.000025 s-1 for beta-casein (mutant F16D, pH 8.0, 37°C); Homo sapiens [Bejugam 2013]
- 0.00067 s-1 for beta-casein (mutant enzyme F131A, in the presence of activator peptide BIR2, pH and temperature not specified in the publication); Homo sapiens [Parui 2022]
- 0.0011 s-1 for beta-casein (wild type enzyme, in the absence of activator peptide BIR2, pH and temperature not specified in the publication); Homo sapiens [Parui 2022]
- 0.0018 s-1 for beta-casein (mutant enzyme P148A, in the absence of activator peptide BIR2, pH and temperature not specified in the publication); Homo sapiens [Parui 2022]
- 0.003 s-1 for beta-casein (wild type enzyme, in the presence of activator peptide BIR2, pH and temperature not specified in the publication); Homo sapiens [Parui 2022]
- 0.0039 s-1 for beta-casein (mutant comprising N-terminal and serine protease domains, pH 8.0, 37°C); Homo sapiens [Bejugam 2013]
- 0.0051 s-1 for beta-casein (mutant G230A, pH 8.0, 37°C); Homo sapiens [Bejugam 2013]
- 0.0051 s-1 for beta-casein (mutant enzyme P148A, in the presence of activator peptide BIR2, pH and temperature not specified in the publication); Homo sapiens [Parui 2022]
- 0.0095 s-1 for beta-casein (mutant E292A, pH 8.0, 37°C); Homo sapiens [Bejugam 2013]
- 0.0097 s-1 for beta-casein (mutant N216A/S219A, pH 8.0, 37°C); Homo sapiens [Bejugam 2013]
- 0.01 s-1 for 2-aminobenzoic acid-Ile-Met-Thr-Ser-Tyr-Met-Phe-Tyr(3-NO2)-NH2 (pH 8.0, 37°C); Homo sapiens [Wysocka 2015a]
- 0.0187 s-1 for beta-casein (mutant E296A, pH 8.0, 37°C); Homo sapiens [Bejugam 2013]
- 0.0204 s-1 for beta-casein (wild-type, pH 8.0, 37°C); Homo sapiens [Bejugam 2013]
- 0.029 s-1 for Ala(7-methoxycoumarin-4-acetic acid)-IRRVSYSF-(5-amido-2-nitrobenzamide) (protease domain, pH 7.5, temperature not specified in the publication); Homo sapiens [Glaza 2015]
- 0.029 s-1 for Ala(7-methoxycoumarin-4-acetic acid)-IRRVSYSF-(5-amido-2-nitrobenzamide) (variant lacking the N-terminal domain, pH 7.5, temperature not specified in the publication); Homo sapiens [Glaza 2015]
- 0.03 s-1 for Ala(7-methoxycoumarin-4-acetic acid)-IRRVSYSF-(5-amido-2-nitrobenzamide) (short natural isoform lacking the N-terminal domain, pH 7.5, temperature not specified in the publication); Homo sapiens [Glaza 2015]
- 0.05 s-1 for (7-methoxycoumarin-4-yl)AIRRVSYSF-(5-amino-2-nitro)benzamide (pH 8.0, 45°C); Homo sapiens [Zurawa-Janicka 2013]
- 0.08 s-1 for 2-aminobenzoic acid-Ile-Met-Val-Ser-Tyr-Met-Phe-Tyr(3-NO2)-NH2 (pH 8.0, 37°C); Homo sapiens [Wysocka 2015a]
- 0.08 s-1 for 2-aminobenzoyl-Ile-Met-Val-Ser-Tyr-Met-Phe-Tyr(3-NO2)-NH2 (pH 8.0, temperature not specified in the publication); Homo sapiens [Wysocka 2015b]
- 0.13 s-1 for 2-aminobenzoic acid-Ile-Met-Val-Abu-Tyr-Met-Phe-Tyr(3-NO2)-NH2 (pH 8.0, 37°C); Homo sapiens [Wysocka 2015a]
- 0.17 s-1 for 2-aminobenzoic acid-Ile-Met-Thr-Abu-Tyr-Met-Trp-Tyr(3-NO2)-NH2 (pH 8.0, 37°C); Homo sapiens [Wysocka 2015a]
- 0.17 s-1 for 2-aminobenzoyl-Ile-Met-Thr-Abu-Tyr-Met-Trp-Tyr(3-NO2)-NH2 (pH 8.0, temperature not specified in the publication); Homo sapiens [Wysocka 2015b]
- 0.22 s-1 for 2-aminobenzoic acid-Ile-Met-Thr-Abu-Tyr-Met-His-Tyr(3-NO2)-NH2 (pH 8.0, 37°C); Homo sapiens [Wysocka 2015a]
- 0.22 s-1 for 2-aminobenzoyl-Ile-Met-Thr-Abu-Tyr-Met-His-Tyr(3-NO2)-NH2 (pH 8.0, temperature not specified in the publication); Homo sapiens [Wysocka 2015b]
- 0.33 s-1 for 2-aminobenzoic acid-Ile-Met-Thr-Abu-Tyr-Met-Phe-Tyr(3-NO2)-NH2 (pH 8.0, 37°C); Homo sapiens [Wysocka 2015a]
- 0.33 s-1 for 2-aminobenzoyl-Ile-Met-Thr-Abu-Tyr-Met-Phe-Tyr(3-NO2) (pH 8.0, temperature not specified in the publication); Homo sapiens [Wysocka 2015b]
- 0.56 s-1 for SPMFKGV-para-nitroaniline; Bacteria [Meltzer 2008]
- 31.5 s-1 for 2-aminobenzoyl-Ile-Met-Val-Abu-Tyr-Met-Phe-Tyr(3-NO2)-NH2 (pH 8.0, temperature not specified in the publication); Homo sapiens [Wysocka 2015b]

kcat/KM:
- 0.0002 mM-1 s-1 for beta-casein (mutant enzyme F131A, in the presence of activator peptide BIR2, pH and temperature not specified in the publication); Homo sapiens [Parui 2022]
- 0.0026 mM-1 s-1 for beta-casein (mutant F16D, pH 8.0, 37°C); Homo sapiens [Bejugam 2013]
- 0.028 mM-1 s-1 for 2-aminobenzoic acid-Ile-Met-Thr-Ser-Tyr-Met-Phe-Tyr(3-NO2)-NH2 (pH 8.0, 37°C); Homo sapiens [Wysocka 2015a]
- 0.16 mM-1 s-1 for beta-casein (mutant G230A, 37°C, pH 7.8); Homo sapiens [Singh 2014]
- 0.26 mM-1 s-1 for beta-casein (mutant G230A, presence of inhibitor of apoptosis domain BIR3, 37°C, pH 7.8); Homo sapiens [Singh 2014]
- 0.27 mM-1 s-1 for beta-casein (wild type enzyme, in the presence of activator peptide BIR2, pH and temperature not specified in the publication); Homo sapiens [Parui 2022]
- 0.29 mM-1 s-1 for beta-casein (PDZ domain deletion mutant, Hill constant 1.7, 37°C, pH 7.8); Homo sapiens [Singh 2014]
- 0.44 mM-1 s-1 for beta-casein (mutant G230A, presence of inhibitor of apoptosis domain BIR2, 37°C, pH 7.8); Homo sapiens [Singh 2014]
- 0.51 mM-1 s-1 for beta-casein (PDZ domain deletion mutant, Hill constant 1.5, presence of inhibitor of apoptosis domain BIR3, 37°C, pH 7.8); Homo sapiens [Singh 2014]
- 0.51 mM-1 s-1 for beta-casein (mutant G230A, presence of inhibitor of apoptosis protein, 37°C, pH 7.8); Homo sapiens [Singh 2014]
- 0.54 mM-1 s-1 for beta-casein (mutant G230A, pH 8.0, 37°C); Homo sapiens [Bejugam 2013]
- 0.62 mM-1 s-1 for beta-casein (PDZ domain deletion mutant, Hill constant 1.4, presence of inhibitor of apoptosis domain BIR2, 37°C, pH 7.8); Homo sapiens [Singh 2014]
- 0.68 mM-1 s-1 for 2-aminobenzoyl-Ile-Met-Val-Ser-Tyr-Met-Phe-Tyr(3-NO2)-NH2 (pH 8.0, temperature not specified in the publication); Homo sapiens [Wysocka 2015b]
- 0.681 mM-1 s-1 for 2-aminobenzoic acid-Ile-Met-Val-Ser-Tyr-Met-Phe-Tyr(3-NO2)-NH2 (pH 8.0, 37°C); Homo sapiens [Wysocka 2015a]
- 0.8 mM-1 s-1 for beta-casein (PDZ domain deletion mutant, Hill constant 1.5, presence of inhibitor of apoptosis protein, 37°C, pH 7.8); Homo sapiens [Singh 2014]
- 1.03 mM-1 s-1 for beta-casein (mutant enzyme P148A, in the absence of activator peptide BIR2, pH and temperature not specified in the publication); Homo sapiens [Parui 2022]
- 1.12 mM-1 s-1 for beta-casein (wild type enzyme, in the absence of activator peptide BIR2, pH and temperature not specified in the publication); Homo sapiens [Parui 2022]
- 1.29 mM-1 s-1 for beta-casein (mutant comprising N-terminal and serine protease domains, pH 8.0, 37°C); Homo sapiens [Bejugam 2013]
- 1.58 mM-1 s-1 for 2-aminobenzoyl-Ile-Met-Thr-Abu-Tyr-Met-Trp-Tyr(3-NO2)-NH2 (pH 8.0, temperature not specified in the publication); Homo sapiens [Wysocka 2015b]
- 1.588 mM-1 s-1 for 2-aminobenzoic acid-Ile-Met-Thr-Abu-Tyr-Met-Trp-Tyr(3-NO2)-NH2 (pH 8.0, 37°C); Homo sapiens [Wysocka 2015a]
- 1.6 mM-1 s-1 for beta-casein (wild-type, Hill constant 2.8, 37°C, pH 7.8); Homo sapiens [Singh 2014]
- 1.78 mM-1 s-1 for beta-casein (mutant N216A/S219A, pH 8.0, 37°C); Homo sapiens [Bejugam 2013]
- 1.85 mM-1 s-1 for beta-casein (mutant E292A, pH 8.0, 37°C); Homo sapiens [Bejugam 2013]
- 14.53 mM-1 s-1 for 2-aminobenzoic acid-Ile-Met-Thr-Abu-Tyr-Met-Phe-Tyr(3-NO2)-NH2 (pH 8.0, 37°C); Homo sapiens [Wysocka 2015a]
- 14.53 mM-1 s-1 for 2-aminobenzoyl-Ile-Met-Thr-Abu-Tyr-Met-Phe-Tyr(3-NO2) (pH 8.0, temperature not specified in the publication); Homo sapiens [Wysocka 2015b]
- 3.1 mM-1 s-1 for beta-casein (wild-type, Hill constant 1.8, presence of inhibitor of apoptosis domain BIR3, 37°C, pH 7.8); Homo sapiens [Singh 2014]
- 3.73 mM-1 s-1 for beta-casein (mutant enzyme P148A, in the presence of activator peptide BIR2, pH and temperature not specified in the publication); Homo sapiens [Parui 2022]
- 3.8 mM-1 s-1 for beta-casein (wild-type, Hill constant 1.6, presence of inhibitor of apoptosis domain BIR2, 37°C, pH 7.8); Homo sapiens [Singh 2014]
- 3.99 mM-1 s-1 for beta-casein (mutant E296A, pH 8.0, 37°C); Homo sapiens [Bejugam 2013]
- 30.27 mM-1 s-1 for Ala(7-methoxycoumarin-4-acetic acid)-IRRVSYSF-(5-amido-2-nitrobenzamide) (variant lacking the N-terminal domain, pH 7.5, temperature not specified in the publication); Homo sapiens [Glaza 2015]
- 31.13 mM-1 s-1 for (7-methoxycoumarin-4-yl)AIRRVSYSF-(5-amino-2-nitro)benzamide (pH 8.0, 45°C); Homo sapiens [Zurawa-Janicka 2013]
- 33.03 mM-1 s-1 for Ala(7-methoxycoumarin-4-acetic acid)-IRRVSYSF-(5-amido-2-nitrobenzamide) (protease domain, pH 7.5, temperature not specified in the publication); Homo sapiens [Glaza 2015]
- 4.117 mM-1 s-1 for 2-aminobenzoyl-Ile-Met-Val-Abu-Tyr-Met-Phe-Tyr(3-NO2)-NH2 (pH 8.0, temperature not specified in the publication); Homo sapiens [Wysocka 2015b]
- 4.17 mM-1 s-1 for 2-aminobenzoic acid-Ile-Met-Val-Abu-Tyr-Met-Phe-Tyr(3-NO2)-NH2 (pH 8.0, 37°C); Homo sapiens [Wysocka 2015a]
- 4.45 mM-1 s-1 for beta-casein (wild-type, pH 8.0, 37°C); Homo sapiens [Bejugam 2013]
- 4.7 mM-1 s-1 for beta-casein (wild-type, Hill constant 1.5, presence of inhibitor of apoptosis protein, 37°C, pH 7.8); Homo sapiens [Singh 2014]
- 40.5 mM-1 s-1 for Ala(7-methoxycoumarin-4-acetic acid)-IRRVSYSF-(5-amido-2-nitrobenzamide) (short natural isoform lacking the N-terminal domain, pH 7.5, temperature not specified in the publication); Homo sapiens [Glaza 2015]
- 5.62 mM-1 s-1 for 2-aminobenzoyl-Ile-Met-Thr-Abu-Tyr-Met-His-Tyr(3-NO2)-NH2 (pH 8.0, temperature not specified in the publication); Homo sapiens [Wysocka 2015b]
- 5.623 mM-1 s-1 for 2-aminobenzoic acid-Ile-Met-Thr-Abu-Tyr-Met-His-Tyr(3-NO2)-NH2 (pH 8.0, 37°C); Homo sapiens [Wysocka 2015a]

Specific activity:
- peptide derived from type III collagen alpha1 C-propeptide does not activate nor significantly bind to HtrA2 as compared to HtrA1; Homo sapiens [Murwantoko 2004]

Function:
- malfunction (Omi/HtrA2 knockout mice show significant increase in intramitochondrial reactive oxygen species and decreased mitochondrial membrane potential in MEF cells); Mus musculus [Kieper 2010]
- malfunction (endogenous levels of Parkin are significantly decreased in wild-type (HtrA2+/+) mouse embryonic fibroblasts compared with those in HtrA2-knockout (HtrA2-/-) mouse embryonic fibroblasts under the same stress conditions); Mus musculus [Park 2009]
- malfunction (enzyme inactivation leads to the growth retardation of adipocytes, thereby delaying the hair cycle of mnd2 mice); Mus musculus [Nam 2023]
- malfunction (fewer and abnormal mitochondria are found in HtrA2/Omi knockout mice photoreceptors and pigment epithelial cells); Mus musculus [Ding 2009]
- malfunction (in Omi/HtrA2 knockout mouse embryonic fibroblasts elongated mitochondria are found by live cell imaging. Electron microscopy confirm the mitochondrial morphology alterations and show abnormal cristae structure. Examining the levels of proteins involved in mitochondrial fusion, a selective up-regulation of optic atrophy protein 1 is shown. Complementation of knockout cells with human wild-type Omi/HtrA2 reverses the mitochondrial elongation phenotype and optic atrophy protein 1 alterations); Mus musculus [Kieper 2010]
- malfunction (in Omi/HtrA2 silenced Drosophila S2R+ cells elongated mitochondria are found by live cell imaging. Electron microscopy confirm the mitochondrial morphology alterations and show abnormal cristae structure. Examining the levels of proteins involved in mitochondrial fusion, a selective up-regulation of optic atrophy protein 1 is shown); Drosophila melanogaster [Kieper 2010]
- malfunction (in Omi/HtrA2 silenced human HeLa elongated mitochondria are found by live cell imaging. Electron microscopy confirm the mitochondrial morphology alterations and show abnormal cristae structure. Examining the levels of proteins involved in mitochondrial fusion, a selective up-regulation of optic atrophy protein 1 is shown); Homo sapiens [Kieper 2010]
- malfunction (in mouse embryonic HtrA2/omi knockout fibroblast cells the apoptosis-dependent cleavage of Wilms'tumor suppressor protein WT1 is prevented and expression of WT1 is upregulated); Mus musculus [Hartkamp 2010]
- malfunction (knockdown of HtrA2/Omi affords protection against interleukin-3 withdrawal-induced death in the presence of carbobenzoxy-valyl-analylaspartyl-[O-methyl]-fluoromethylketone); Mus musculus [Vande Walle 2010]
- malfunction (knockdown of Omi decreases the basal level of autophagy and increases the level of neurodegenerative proteins such as pathogenic A53T alpha-synuclein and truncated polyglutamine-expanded huntingtin, as well as the endogenous autophagy substrate p62); Mus musculus [Li 2010]
- malfunction (loss of mitochondrial Omi/HtrA2 is associated with S-nitrosoglutathione-induced apoptosis in human endothelial cells); Homo sapiens [Liu 2010]
- malfunction (transient enzyme knock-down inhibits parasite growth, disrupts the intra-erythrocytic parasite cycle, and affects mitochondria development); Plasmodium falciparum [Singh 2022]
- metabolism (the enzyme cleaves vimentin and affects vimentin assembly and polymerization following irradiation); Homo sapiens [Hammer 2022]
- physiological function (HtrA2 acts as an apoptotic factor which targets inhibitors of apoptosis during apoptosis, and thereby enhances caspase activation and caspase-mediated cell death); Homo sapiens [Chien 2010]
- physiological function (HtrA2 has a moderate ability to delay the aggregation of citrate synthase in vitro. Additionally, using electron microscopy and nuclear magnetic resonance analyses, it is observed that HtrA2 significantly delays the aggregation of the Abeta1-42 peptide. The protease activity of HtrA2 and its PDZ domain are not essential for the delay of Abeta1-42 peptide aggregation); Homo sapiens [Kooistra 2009]
- physiological function (HtrA2 under several different stress conditions induces cleavage of vimentin in wild-type as well as SH-SY5Y cells transfected with amyloid precursor protein with the Alzheimer disease-associated Swedish mutation. After stress treatment, inhibition of HtrA2 protease activity by the specific inhibitor, Ucf-101, reduces the cleavage of vimentin in wild-type cells); Homo sapiens [Lucotte 2015]
- physiological function (HtrA2/Omi cleave Wilms'tumor suppressor protein WT1 which causes the removal of WT1 from its binding sites at gene promoters, leading to alterations in gene regulation that enhance apoptosis); Homo sapiens [Hartkamp 2010]
- physiological function (HtrA2/Omi plays a role in caspase-independent cell death during growth factor withdrawal by cleaving receptor-interacting protein 1); Mus musculus [Vande Walle 2010]
- physiological function (Omi activates autophagy in a dose-dependent manner through digestion of Hax-1, Omi-induced autophagy facilitates the degradation of neurodegenerative proteins such as pathogenic A53T alpha-synuclein and truncated polyglutamine-expanded huntingtin, as well as the endogenous autophagy substrate p62. Omi is important in the cellular quality control of proteins involved in neurodegenerative diseases); Mus musculus [Li 2010]
- physiological function (Omi/HtrA2 functionally and physically interacts with the mitochondrial fusion protein OPA1. Mitochondrial morphology relies on Omi/HtrA2 protease function); Mus musculus [Kieper 2010]

References:
[Gray 2000] Gray, C.W.; Ward, R.V.; Karran, E.; Turconi, S.; Rowles, A.; Viglienghi, D.; Southan, C.; Barton, A.; Fantom, K.G.; West, A.; Savopoulos, J.; Hassan, N.J.; Clinkenbeard, H.; Hanning, C.; Amegadzie, B.; Davis, J.B.; Dingwall, C.; Livi, G.P.; Creasy, C.L. Characterization of human HtrA2, a novel serine protease involved in the mammalian cellular stress response (2000), Eur. J. Biochem., 267, 5699-5710.
[Cilenti 2003] Cilenti, L.; Lee, Y.; Hess, S.; Srinivasula, S.; Park, K.M.; Junqueira, D.; Davis, H.; Bonventre, J.V.; Alnemri, E.S.; Zervos, A.S. Characterization of a novel and specific inhibitor for the pro-apoptotic protease Omi/HtrA2 (2003), J. Biol. Chem., 278, 11489-11494.
[Cilenti 2005] Cilenti, L.; Kyrizis, G.A.; Soundarapandian, M.M.; Stratico, V.; Yerkes, A.; Park, K.M.; Sheridan, A.M.; Alnemri, E.S.; Bonventre, J.V.; Zervos, A.S. Omi/HtrA2 protease mediates cisplatin-induced cell death in renal cells (2005), Am. J. Physiol. Renal Physiol., 288, F371-F379.
[Murwantoko 2004] Murwantoko, C.; Yano, M.; Ueta, Y.; Murasaki, A.; Kanda, H.; Oka, C.; Kawaichi, M. Binding of proteins to the PDZ domain regulates proteolytic activity of HtrA1 serine protease (2004), Biochem. J., 381, 895-904.
[Blink 2004] Blink, E.; Maianski, N.A.; Alnemri, E.S.; Zervos, A.S.; Roos, D.; Kuijpers, T.W. Intramitochondrial serine protease activity of Omi/HtrA2 is required for caspase-independent cell death of human neutrophils (2004), Cell Death Differ., 11, 937-939.
[Liu 2005a] Liu, H.R.; Gao, E.; Hu, A.; Tao, L.; Qu, Y.; Most, P.; Koch, W.J.; Christopher, T.A.; Lopez, B.L.; Alnemri, E.S.; Zervos, A.S.; Ma, X.L. Role of Omi/HtrA2 in apoptotic cell death after myocardial ischemia and reperfusion (2005), Circulation, 111, 90-96.
[Trencia 2004] Trencia, A.; Fiory, F.; Maitan, M.A.; Vito, P.; Barbagallo, A.P.; Perfetti, A.; Miele, C.; Ungaro, P.; Oriente, F.; Cilenti, L.; Zervos, A.S.; Formisano, P.; Beguinot, F. Omi/HtrA2 promotes cell death by binding and degrading the anti-apoptotic protein ped/pea-15 (2004), J. Biol. Chem., 279, 46566-46572.
[Meltzer 2008] Meltzer, M.; Hasenbein, S.; Hauske, P.; Kucz, N.; Merdanovic, M.; Grau, S.; Beil, A.; Jones, D.; Krojer, T.; Clausen, T.; Ehrmann, M.; Kaiser, M. Allosteric activation of HtrA protease DegP by stress signals during bacterial protein quality control (2008), Angew. Chem. Int. Ed. Engl., 47, 1332-1334.
[Vande Walle 2008] Vande Walle, L.; Lamkanfi, M.; Vandenabeele, P. The mitochondrial serine protease HtrA2/Omi: an overview (2008), Cell Death Differ., 15, 453-460.
[Park 2006] Park, H.J.; Kim, S.S.; Seong, Y.M.; Kim, K.H.; Goo, H.G.; Yoon, E.J.; Min, d.o..S.; Kang, S.; Rhim, H. Beta-amyloid precursor protein is a direct cleavage target of HtrA2 serine protease. Implications for the physiological function of HtrA2 in the mitochondria (2006), J. Biol. Chem., 281, 34277-34287.
[Yang 2007] Yang, L.; Sun, M.; Sun, X.M.; Cheng, G.Z.; Nicosia, S.V.; Cheng, J.Q. Akt attenuation of the serine protease activity of HtrA2/Omi through phosphorylation of serine 212 (2007), J. Biol. Chem., 282, 10981-10987.
[Plun-Favreau 2007] Plun-Favreau, H.; Klupsch, K.; Moisoi, N.; Gandhi, S.; Kjaer, S.; Frith, D.; Harvey, K.; Deas, E.; Harvey, R.J.; McDonald, N.; Wood, N.W.; Martins, L.M.; Downward, J. The mitochondrial protease HtrA2 is regulated by Parkinsons disease-associated kinase PINK1 (2007), Nat. Cell Biol., 9, 1243-1252.
[Althaus 2007] Althaus, J.; Siegelin, M.D.; Dehghani, F.; Cilenti, L.; Zervos, A.S.; Rami, A. The serine protease Omi/HtrA2 is involved in XIAP cleavage and in neuronal cell death following focal cerebral ischemia/reperfusion (2007), Neurochem. Int., 50, 172-180.
[Kuninaka 2007] Kuninaka, S.; Iida, S.I.; Hara, T.; Nomura, M.; Naoe, H.; Morisaki, T.; Nitta, M.; Arima, Y.; Mimori, T.; Yonehara, S.; Saya, H. Serine protease Omi/HtrA2 targets WARTS kinase to control cell proliferation (2007), Oncogene, 26, 2395-2406.
[Ma 2007] Ma, X.; Kalakonda, S.; Srinivasula, S.M.; Reddy, S.P.; Platanias, L.C.; Kalvakolanu, D.V. GRIM-19 associates with the serine protease HtrA2 for promoting cell death (2007), Oncogene, 26, 4842-4849.
[Bhuiyan 2008] Bhuiyan, M.S.; Fukunaga, K. Activation of HtrA2, a mitochondrial serine protease mediates apoptosis: current knowledge on HtrA2 mediated myocardial ischemia/reperfusion injury (2008), Cardiovasc. ther., 26, 224-232.
[Marabese 2008] Marabese, M.; Mazzoletti, M.; Vikhanskaya, F.; Broggini, M. HtrA2 enhances the apoptotic functions of p73 on bax (2008), Cell Death Differ., 15, 849-858.
[Bhuiyan 2009] Bhuiyan, M.S.; Fukunaga, K. Mitochondrial serine protease HtrA2/Omi as a potential therapeutic target (2009), Curr. Drug Targets, 10, 372-383.
[Inagaki 2008] Inagaki, R.; Tagawa, K.; Qi, M.L.; Enokido, Y.; Ito, H.; Tamura, T.; Shimizu, S.; Oyanagi, K.; Arai, N.; Kanazawa, I.; Wanker, E.E.; Okazawa, H. Omi /HtrA2 is relevant to the selective vulnerability of striatal neurons in Huntingtons disease (2008), Eur. J. Neurosci., 28, 30-40.
[McCormick 2008] McCormick, A.L.; Roback, L.; Mocarski, E.S. HtrA2/Omi terminates cytomegalovirus infection and is controlled by the viral mitochondrial inhibitor of apoptosis (vMIA) (2008), PLoS Pathog., 4, e1000063.
[Balakrishnan 2009] Balakrishnan, M.P.; Cilenti, L.; Mashak, Z.; Popat, P.; Alnemri, E.S.; Zervos, A.S. THAP5 is a human cardiac-specific inhibitor of cell cycle that is cleaved by the proapoptotic Omi/HtrA2 protease during cell death (2009), Am. J. Physiol. Heart Circ. Physiol., 297, H643-H653.
[Su 2009] Su, D.; Su, Z.; Wang, J.; Yang, S.; Ma, J. UCF-101, a novel Omi/HtrA2 inhibitor, protects against cerebral ischemia/reperfusion injury in rats (2009), Anat. Rec. (Hoboken), 292, 854-861.
[Park 2009] Park, H.M.; Kim, G.Y.; Nam, M.K.; Seong, G.H.; Han, C.; Chung, K.C.; Kang, S.; Rhim, H. The serine protease HtrA2/Omi cleaves Parkin and irreversibly inactivates its E3 ubiquitin ligase activity (2009), Biochem. Biophys. Res. Commun., 387, 537-542.
[Kieper 2010] Kieper, N.; Holmstroem, K.M.; Ciceri, D.; Fiesel, F.C.; Wolburg, H.; Ziviani, E.; Whitworth, A.J.; Martins, L.M.; Kahle, P.J.; Krueger, R. Modulation of mitochondrial function and morphology by interaction of Omi/HtrA2 with the mitochondrial fusion factor OPA1 (2010), Exp. Cell Res., 316, 1213-1224.
[Ding 2009] Ding, X.; Patel, M.; Shen, D.; Herzlich, A.A.; Cao, X.; Villasmil, R.; Klupsch, K.; Tuo, J.; Downward, J.; Chan, C.C. Enhanced HtrA2/Omi expression in oxidative injury to retinal pigment epithelial cells and murine models of neurodegeneration (2009), Invest. Ophthalmol. Vis. Sci., 50, 4957-4966.
[Kooistra 2009] Kooistra, J.; Milojevic, J.; Melacini, G.; Ortega, J. A new function of human HtrA2 as an amyloid-beta oligomerization inhibitor (2009), J. Alzheimers Dis., 17, 281-294.
[Wang 2009] Wang, C.Y.; Lin, Y.S.; Su, W.C.; Chen, C.L.; Lin, C.F. Glycogen synthase kinase-3 and Omi/HtrA2 induce annexin A2 cleavage followed by cell cycle inhibition and apoptosis (2009), Mol. Biol. Cell, 20, 4153-4161.
[Hartkamp 2010] Hartkamp, J.; Carpenter, B.; Roberts, S.G. The Wilms tumor suppressor protein WT1 is processed by the serine protease HtrA2/Omi (2010), Mol. Cell, 37, 159-171.
[Li 2010] Li, B.; Hu, Q.; Wang, H.; Man, N.; Ren, H.; Wen, L.; Nukina, N.; Fei, E.; Wang, G. Omi/HtrA2 is a positive regulator of autophagy that facilitates the degradation of mutant proteins involved in neurodegenerative diseases (2010), Cell Death Differ., 17, 1773-1784.
[Essafi 2010] Essafi, A.; Hastie, N.D. WT1 the oncogene: a tale of death and HtrA (2010), Mol. Cell, 37, 153-155.
[Liu 2010] Liu, Q.B.; Liu, L.L.; Lu, Y.M.; Tao, R.R.; Huang, J.Y.; Shioda, N.; Moriguchi, S.; Fukunaga, K.; Han, F.; Lou, Y.J. The induction of reactive oxygen species and loss of mitochondrial Omi/HtrA2 is associated with S-nitrosoglutathione-induced apoptosis in human endothelial cells (2010), Toxicol. Appl. Pharmacol., 244, 374-384.
[Vande Walle 2010] Vande Walle, L.; Wirawan, E.; Lamkanfi, M.; Festjens, N.; Verspurten, J.; Saelens, X.; Vanden Berghe, T.; Vandenabeele, P. The mitochondrial serine protease HtrA2/Omi cleaves RIP1 during apoptosis of Ba/F3 cells induced by growth factor withdrawal (2010), Cell Res., 20, 421-433.
[Chien 2010] Chien, J. WT1 as a substrate of HtrA2: A potential pathway for therapeutic targeting by HtrA proteases (2010), Future Oncol., 6, 1233-1235.
[Wysocka 2015a] Wysocka, M.; Wojtysiak, A.; Okonska, M.; Gruba, N.; Jarzab, M.; Wenta, T.; Lipinska, B.; Grzywa, R.; Sienczyk, M.; Rolka, K.; Lesner, A. Design and synthesis of new substrates of HtrA2 protease (2015), Anal. Biochem., 475, 44-52.
[Zurawa-Janicka 2013] Zurawa-Janicka, D.; Jarzab, M.; Polit, A.; Skorko-Glonek, J.; Lesner, A.; Gitlin, A.; Gieldon, A.; Ciarkowski, J.; Glaza, P.; Lubomska, A.; Lipinska, B. Temperature-induced changes of HtrA2(Omi) protease activity and structure (2013), Cell Stress Chaperones, 18, 35-51.
[Singh 2014] Singh, N.; DSouza, A.; Cholleti, A.; Sastry, G.M.; Bose, K. Dual regulatory switch confers tighter control on HtrA2 proteolytic activity (2014), FEBS J., 281, 2456-2470.
[Bejugam 2013] Bejugam, P.; Kuppili, R.; Singh, N.; Gadewal, N.; Chaganti, L.; Sastry, G.; Bose, K. Allosteric regulation of serine protease HtrA2 through novel non-canonical substrate binding pocket (2013), PLoS ONE, 8, e55416.
[Wysocka 2015b] Wysocka, M.; Wojtysiak, A.; Okonska, M.; Gruba, N.; Jarzab, M.; Wenta, T.; Lipinska, B.; Grzywa, R.; Sienczyk, M.; Rolka, K.; Lesner, A. Design and synthesis of new substrates of HtrA2 protease (2015), Anal. Biochem., 475, 44-52 .
[Sun 2018] Sun, M.L.; Sun, L.M.; Wang, Y.Q. Peptide selectivity between the PDZ domains of human pregnancy-related serine proteases (HtrA1, HtrA2, HtrA3, and HtrA4) can be reshaped by different halogen probes (2018), J. Mol. Recognit., 31, e2698.
[Lucotte 2015] Lucotte, B.; Tajhizi, M.; Alkhatib, D.; Samuelsson, E.; Wiehager, B.; Schedin-Weiss, S.; Sundstrom, E.; Winblad, B.; Tjernberg, L.; Behbahani, H. Stress conditions increase vimentin cleavage by Omi/HtrA2 protease in human primary neurons and differentiated neuroblastoma cells (2015), Mol. Neurobiol., 52, 1077-1092 .
[Glaza 2015] Glaza, P.; Osipiuk, J.; Wenta, T.; Zurawa-Janicka, D.; Jarzab, M.; Lesner, A.; Banecki, B.; Skorko-Glonek, J.; Joachimiak, A.; Lipinska, B. Structural and functional analysis of human HtrA3 protease and its subdomains (2015), PLoS ONE, 10, e0131142 .
[Parui 2022] Parui, A.L.; Singh, N.; Dutta, S.; Bose, K. Role of conserved regulatory loop residues in allosteric propagation of serine protease HtrA2 (2022), Biochem. Biophys. Res. Commun., 594, 63-68.
[Nam 2023] Nam, M.K.; Shin, H.A.; Yun, H.; Yoo, S.A.; Rhim, H. Delayed hair cycle in mnd2 mutant mice lacking HtrA2 serine protease activity (2023), Biochem. Biophys. Res. Commun., 641, 102-109.
[Schmelter 2021] Schmelter, C.; Fomo, K.N.; Perumal, N.; Pfeiffer, N.; Grus, F.H. Regulation of the HTRA2 protease activity by an inhibitory antibody-derived peptide ligand and the influence on HTRA2-specific protein interaction networks in retinal tissues (2021), Biomedicines, 9, 1013.
[Hammer 2022] Hammer, L.; Levin-Salomon, V.; Yaeli-Slonim, N.; Weiss, M.; Dekel-Bird, N.P.; Olender, T.; Porat, Z.; Winograd-Katz, S.; Savidor, A.; Levin, Y.; Bialik, S.; Geiger, B.; Kimchi, A. A new function for the serine protease HtrA2 in controlling radiation-induced senescence in cancer cells (2022), Mol. Oncol., 16, 1365-1383.
[Singh 2022] Singh, S.; Datta, G.; Jain, S.; Thakur, V.; Arora, P.; Muneer, A.; Asad, M.; Ali, S.; Mohmmed, A. Dual role of an essential HtrA2/Omi protease in the human malaria parasite Maintenance of mitochondrial homeostasis and induction of apoptosis-like cell death under cellular stress (2022), PLoS Pathog., 18, e1010932.
[Chung 2020] Chung, H.J.; Jamal, M.A.H.M.; Hong, S.T. The function of bacterial HtrA is evolutionally conserved in mammalian HtrA2/Omi (2020), Sci. Rep., 10, 5284.